Oxsm (MGI:MGI:1918397)
GO-CAM causal activity model. Organism: Mus musculus.

Other statements:
- Oxsm (located in mitochondrion) [high throughput direct assay: PMID 18614015]